# UNC8969
Type: synthetic organic

Targets:
- AXL receptor tyrosine kinase [AXL] (inhibitor, inhibition; pIC50 8.3; human; PMID 38556760)
- fms related receptor tyrosine kinase 3 [FLT3] (inhibitor, inhibition; pIC50 7.2; human; PMID 38556760)
- MER proto-oncogene, tyrosine kinase [MERTK] (inhibitor, inhibition; pIC50 9.0; human; PMID 38556760)
- TYRO3 protein tyrosine kinase [TYRO3] (inhibitor, inhibition; pIC50 7.2; human; PMID 38556760)